A drug

## Properties
- Formula: C24H34N2O5
- Exact mass: 430.2468
- Mol weight: 430.54

## Efficacy
- Antihypertensive, Angiotensin-converting enzyme inhibitor

## Diseases
- Hypertension

## Targets
- ACE (CD143)

## Pathways of the targets
- Renin-angiotensin system (hsa04614)

## Class
- Cardiovascular agent
- DG01925  Renin-angiotensin system inhibitor
- DG01501  Angiotensin-converting enzyme inhibitor
- DG03231  Antihypertensive
- DG01501  Angiotensin-converting enzyme inhibitor

The drug described above: Trandolapril (JAN/USP/INN)
KEGG drug D00383
Also called: Mavik (TN)

## Classification
- Anatomical Therapeutic Chemical (ATC) classification > C CARDIOVASCULAR SYSTEM > C09 AGENTS ACTING ON THE RENIN-ANGIOTENSIN SYSTEM > C09A ACE INHIBITORS, PLAIN > C09AA ACE inhibitors, plain > C09AA10 Trandolapril
- USP drug classification > Cardiovascular Agents > Angiotensin-converting Enzyme (ACE) Inhibitors > Trandolapril
- USP drug classification > Kidney Agents > Angiotensin-converting Enzyme (ACE) Inhibitors > Trandolapril
- Therapeutic category of drugs in Japan > 2  Agents affecting individual organs > 21  Cardiovascular agents > 214  Antihypertensives > 2144  Angiotensin converting enzyme inhibitors
- Drug groups > Cardiovascular agent > DG01925  Renin-angiotensin system inhibitor > DG01501  Angiotensin-converting enzyme inhibitor
- Drug groups > Cardiovascular agent > DG03231  Antihypertensive > DG01501  Angiotensin-converting enzyme inhibitor
- Target-based classification of drugs > Peptidases and inhibitors > Metallo peptidases > Family M2 > ACE (CD143)
- Prodrugs [br08324.html]

## Comment
- Active form of prodrug: Trandolaprilat
- Therapeutic category: 2144
- ATC code: C09AA10
- Product: D00383<JP/US>
- Product (mixture): D10282<US>

## Cross-references
- CAS: 87679-37-6
- PubChem: 7847449
- ChEBI: 9649
- LigandBox: D00383
- J-GLOBAL: J33.158I
